Reaction: H(+) + methylglyoxal + NADPH = NADP(+) + (R)-lactaldehyde
Mass and charge balanced.
Compounds:
- H(+) (MNXM1; mnx:PROTON), H, charge 1, SMILES [H+]
- methylglyoxal (MNXM310; chebi:17158), C3H4O2, charge 0, SMILES CC(=O)C=O
- NADPH (MNXM738702; chebi:57783), C21H26N7O17P3, charge -4, SMILES NC(=O)C1=CN([C@@H]2O[C@H](COP(=O)([O-])OP(=O)([O-])OC[C@H]3O[C@@H](N4C=NC5=C4N=CN=C5N)[C@H](OP(=O)([O-])[O-])[C@@H]3O)[C@@H](O)[C@H]2O)C=CC1
- NADP(+) (MNXM5; chebi:58349), C21H25N7O17P3, charge -3, SMILES NC(=O)C1=CC=C[N+]([C@@H]2O[C@H](COP(=O)([O-])OP(=O)([O-])OC[C@H]3O[C@@H](N4C=NC5=C4N=CN=C5N)[C@H](OP(=O)([O-])[O-])[C@@H]3O)[C@@H](O)[C@H]2O)=C1
- (R)-lactaldehyde (MNXM909; chebi:17167), C3H6O2, charge 0, SMILES C[C@@H](O)C=O

The same reaction in each source database:
- BiGG: H+ + Methylglyoxal + Nicotinamide adenine dinucleotide phosphate - reduced = D-Lactaldehyde + Nicotinamide adenine dinucleotide phosphate
- BiGG: D-Lactaldehyde + Nicotinamide adenine dinucleotide phosphate = H+ + Methylglyoxal + Nicotinamide adenine dinucleotide phosphate - reduced
- ModelSEED: NADP + D-Lactaldehyde = NADPH + H+ + 2-Oxopropanal
- VMH: h + Nicotinamide adenine dinucleotide phosphate - reduced + methylglyoxal => Nicotinamide adenine dinucleotide phosphate + (R)-lactaldehyde

Names: D-lactaldehyde dehydrogenase; D-Lactaldehyde:NADP+ 1-oxidoreductase; lactaldehyde:NADP+ oxidoreductase; R07139; methylglyoxal reductase (NADPH)
EC numbers: 1.1.1.283 (methylglyoxal reductase (NADPH))
Source identifiers: BiGG LALDD, BiGG LALDO2, ModelSEED rxn15660, VMH HMR_8501
MetaNetX MNXR101007
